EC 1.1.1.104: 4-oxoproline reductase (BRENDA)
Reaction: cis-4-hydroxy-L-proline + NAD+ = 4-oxo-L-proline + NADH + H+
Class: Oxidoreductases > Acting on the CH-OH group of donors > With NAD+ or NADP+ as acceptor
Synonyms: hydroxy-L-proline oxidase

Protein in Oryctolagus cuniculus: studied in [Smith 1962]
Natural substrates and products in Oryctolagus cuniculus: 4-oxo-proline + NADH => 4-hydroxy-L-proline + NAD+ [Smith 1962]
Substrates and products in Oryctolagus cuniculus: 4-oxoproline + NADH => 4-hydroxy-L-proline + NAD+ [Smith 1962]
Cofactors in Oryctolagus cuniculus: NADH [Smith 1962]
KM in Oryctolagus cuniculus: 0.6 mM for 4-Oxoproline [Smith 1962]; 0.84 mM for NADH [Smith 1962]
Specific activity in Oryctolagus cuniculus: 5.21 µmol/min/mg [Smith 1962]
Source tissue in Oryctolagus cuniculus: kidney [Smith 1962]
pH optimum in Oryctolagus cuniculus: 6-6.5 (decrease of activity below pH 6.0) [Smith 1962]
Storage in Oryctolagus cuniculus: -10°C, 160 mM phosphate buffer, pH 6.0, 3 months, no loss of activity [Smith 1962]
Purification in Oryctolagus cuniculus: ammonium sulfate, negative alumina gel, positive alumina gel [Smith 1962]

References:
[Smith 1962] Smith, T.E.; Mitoma, C. Partial purification and some properties of 4-ketoproline reductase (1962), J. Biol. Chem., 237, 1177-1180.